Pathway: L-tryptophan biosynthesis
Organism: Psychromonas ingrahamii (strain DSM 17664 / CCUG 51855 / 37)

Class: Amino-acid biosynthesis

Sub-pathway: L-tryptophan from chorismate
Step 2 of 5: Anthranilate phosphoribosyltransferase, gene trpD (Ping_1058), UniProt A1STT2, EC 2.4.2.18
  N-(5-phospho-beta-D-ribosyl)anthranilate + diphosphate = 5-phospho-alpha-D-ribose 1-diphosphate + anthranilate [RHEA:11768]
  Cofactors: Mg(2+)
  Evidence for the pathway: by sequence model
Step 5 of 5: Tryptophan synthase beta chain, gene trpB (Ping_1056), UniProt A1STT0, EC 4.2.1.20
  (1S,2R)-1-C-(indol-3-yl)glycerol 3-phosphate + L-serine = D-glyceraldehyde 3-phosphate + L-tryptophan + H2O [RHEA:10532]
  Cofactors: pyridoxal 5'-phosphate
  Function: The beta subunit is responsible for the synthesis of L-tryptophan from indole and L-serine.
  Evidence for the pathway: by sequence model
